MNXR182621: Digalactosyldiacylglycerol synthase

Reaction: UDP + 1-18:1-2-16:0-digalactosyldiacylglycerol = UDP-alpha-D-galactose + 1-(9Z,12Z-octadecadienoyl)-2-hexadecanoyl-3-beta-D-galactosyl-sn-glycerol
Not balanced or not checked.
Compounds:
- UDP (MNXM1102128; chebi:58223), C9H11N2O12P2, charge -3, SMILES O=C1C=CN([C@@H]2O[C@H](COP(=O)([O-])OP(=O)([O-])[O-])[C@@H](O)[C@H]2O)C(=O)N1
- 1-18:1-2-16:0-digalactosyldiacylglycerol (MNXM13871; metacycM:CPD-8160), C49H90O15, charge 0, SMILES CCCCCCCC/C=C\CCCCCCCC(=O)OC[C@H](CO[C@@H]1O[C@H](CO[C@@H]2O[C@H](CO)[C@H](O)[C@H](O)[C@H]2O)[C@H](O)[C@H](O)[C@H]1O)OC(=O)CCCCCCCCCCCCCCC
- UDP-alpha-D-galactose (MNXM1104754; chebi:66914), C15H22N2O17P2, charge -2, SMILES O=C1C=CN([C@@H]2O[C@H](COP(=O)([O-])OP(=O)([O-])O[C@H]3O[C@H](CO)[C@H](O)[C@H](O)[C@H]3O)[C@@H](O)[C@H]2O)C(=O)N1
- 1-(9Z,12Z-octadecadienoyl)-2-hexadecanoyl-3-beta-D-galactosyl-sn-glycerol (MNXM7974; slm:000500531), C43H78O10, charge 0, SMILES CCCCC/C=C\C/C=C\CCCCCCCC(=O)OC[C@H](CO[C@@H]1O[C@H](CO)[C@H](O)[C@H](O)[C@H]1O)OC(=O)CCCCCCCCCCCCCCC
EC numbers: 2.4.1.241 (digalactosyldiacylglycerol synthase)

The same reaction in each source database:
- ModelSEED rxn38931 (Digalactosyldiacylglycerol synthase; RXN-1225.c.chlamyexp.CPD-8073_CPD-8160): UDP-galactose + 2 H+ + 1-(9Z,12Z-octadecadienoyl)-2-hexadecanoyl-3-O-beta-D-galactosyl-sn-glycerol = UDP + 1-18:1-2-16:0-digalactosyldiacylglycerol
